Slc13a3: innate immunity interactions
Curated in InnateDB. Organism: Mus musculus.

Egr2 interacts with Slc13a3 (physical association; Slc13a3 dna). chromatin immunoprecipitation assay, CD4-positive helper T cell, lymphoid tissue, PMID 23548837